Reaction catalysed:
- L-valine + NADP(+) + H2O = 3-methyl-2-oxobutanoate + NH4(+) + NADPH + H(+)
Rhea reactions: L-valine + NADP(+) + H2O = 3-methyl-2-oxobutanoate + NH4(+) + NADPH + H(+) (RHEA:11156)

This is EC 1.4.1.8, valine dehydrogenase (NADP(+)).
Class: Oxidoreductases (EC 1.-.-.-) > Acting on the CH-NH2 group of donors (EC 1.4.-.-) > With NAD(+) or NADP(+) as acceptor (EC 1.4.1.-)
